Reaction: H2O + O2 + 6-Hydroxynicotinate <-> H2O2 + 2,6-Dihydroxynicotinate (SABIO-RK)